CAZyme families acting on gellan
================================

Family to substrate map curated by dbCAN from CAZy.

PL33: gellan lyase (EC 4.2.2.25); acts on gellan(polysaccharide)